ENC1 (ectodermal-neural cortex 1 (with BTB-like domain))
Signalling relations curated in SPIKE. Organism: Homo sapiens.

Interacts with: RB1 (IP) [PMID 16189514]